Disease: ventricular tachycardia
Species: Mus musculus
Database: PhosphoSitePlus disease-associated sites

Proteins with increased modification (2):
- Ryr2 (ryanodine receptor 2, cardiac): S2813-p increased; PMID 21098440
- Mapk1 (mitogen-activated protein kinase 1): T188-p increased; PMID 19060905
